One subsystem of iPC815, a genome-scale metabolic model of Yersinia pestis CO92: 3 reactions and 3 genes.

- L-Glutamine + H2O -> L-Glutamate + Ammonium in the cytosol. Glutaminase (EC 6.3.5.2, 4.3.3.6, 6.3.5.5, 1.4.7.1, 6.3.5.4, 3.5.1.2, 6.3.4.2, 1.4.1.13, 3.5.1.38), encoded by glsA. Rhea 15892, 15889; KEGG R00256; MetaNetX MNXR100030.
- L-Glutamate + H2O + Nicotinamide adenine dinucleotide phosphate <-> 2-Oxoglutarate + H+ + Nicotinamide adenine dinucleotide phosphate - reduced + Ammonium in the cytosol. Glutamate dehydrogenase (NADP) (EC 1.4.1.13, 1.4.1.3, 1.4.1.4), encoded by gdhA. Rhea 11613, 11614; KEGG R00248; MetaNetX MNXR100086.
- L-Glutamine + H2O -> L-Glutamate + Ammonium in the periplasm. Glutaminase (EC 6.3.5.2, 4.3.3.6, 6.3.5.5, 1.4.7.1, 6.3.5.4, 3.5.1.2, 6.3.4.2, 1.4.1.13, 3.5.1.38), encoded by ansA. Rhea 15892, 15889; KEGG R00256; MetaNetX MNXR100030.

Subsystem: Glutamate Metabolism